Pathway: L-arginine degradation via ADI pathway
Organism: Staphylococcus epidermidis (strain ATCC 35984 / DSM 28319 / BCRC 17069 / CCUG 31568 / BM 3577 / RP62A)

Class: Amino-acid degradation

Sub-pathway: carbamoyl phosphate from L-arginine
Step 1 of 2: Arginine deiminase, gene arcA (SERP2250), UniProt Q5HKU2, EC 3.5.3.6
  L-arginine + H2O = L-citrulline + NH4(+) [RHEA:19597]
  Location: Cytoplasm
  Evidence for the pathway: by sequence model
